Fumarate hydratase, mitochondrial (FUM1, YPL262W, UniProt P08417); also called Fumarase

Organism: Saccharomyces cerevisiae S288C
EC: 4.2.1.2
Location: Mitochondrion matrix. Cytoplasm.
General function: Involved in fumarate hydratase activity
Specific function: (S)-malate = fumarate + H(2)O

Reactions:
(S)-Malic acid <=> Fumaric acid + water
L-Aspartic acid => Fumaric acid + Ammonia
Fumaric acid + water <=> (S)-malate(2-)

Pathways:
Citric Acid Cycle 1434561204 (PW000970); TCA Cycle (PW002377); Citrate cycle (TCA cycle) (ec00020)

Metabolites:
Ammonia; Fumaric acid; (S)-Malic acid; water; L-Aspartic acid

Gene Ontology:
Component: macromolecular complex; protein complex; tricarboxylic acid cycle enzyme complex
Function: catalytic activity; fumarate hydratase activity; lyase activity; carbon-oxygen lyase activity; hydro-lyase activity
Process: carboxylic acid metabolic process; dicarboxylic acid metabolic process; metabolic process; fumarate metabolic process; cellular metabolic process; cofactor metabolic process; coenzyme metabolic process; acetyl-CoA metabolic process; acetyl-CoA catabolic process; tricarboxylic acid cycle; organic acid metabolic process; oxoacid metabolic process

References:
PMID 3040736, PMID 9169875, PMID 11502169, PMID 14562106, PMID 17761666, PMID 9665847